Ceramide Transfer Protein (CERT): An Overlooked Molecular Player in Cancer
Ceramide Transfer Protein (CERT): An Overlooked Molecular Player in Cancer. Long Hoa Chung, et al. Int J Mol Sci. 2021 Dec;22(24):13184. PMC8705978, F2

Sphingolipid metabolic network. Ceramide is biosynthesized from amino acid and fatty acid via four steps. It can be degraded in the catabolic pathway into non-lipid products. Meanwhile, ceramide can be converted into complex sphingolipids, such as sphingomyelin, glycoceramides, acylceramide and ceramide 1-phosphate, in a reversible fashion. The majority of ceramide is converted into sphingomyelin, the most abundant sphingolipid species, which is replied on CERT-mediated endoplasmic reticulum to Golgi ceramide transport.

Text mining of the figure suggests these Homo sapiens genes: RBM14, KANK2, CACYBP, TP53INP1, TSACC, RBM14-RBM4, CERT1, MLIP, AK6
